Organism: Homo sapiens
Source: PhosphoSitePlus regulatory sites

Modified sites with a known effect (16):
- K7 sumoylation: _MTELKAkGPRAPHV | domain Prog_receptor | function: sumoylation; protein stabilization; intracellular localization; protein conformation | process: transcription, inhibited | note: induces sumoylation at other sites | PMID 17020914
- S81 phosphorylation: TQDQQSLsDVEGAYS | domain Prog_receptor | function: molecular association, regulation | process: carcinogenesis, induced; cell growth, induced; transcription, induced | other binding: DNA (induced) | PMID 21518957; 23921636; 8662865
- S102 phosphorylation: GAGGSSSsPPEKDSG | domain Prog_receptor | process: transcription, induced | PMID 8662865
- S162 phosphorylation: PATQRVLsPLMSRSG | domain Prog_receptor | process: transcription, induced | PMID 8662865
- K183 acetylation: SGTAAAHkVLPRGLS | domain Prog_receptor | function: molecular association, regulation; phosphorylation | process: transcription, induced | other binding: DNA (induced) | note: FKBP5 transcription;  associated with increased S294 phosphorylation | PMID 24302725
- S190 phosphorylation: KVLPRGLsPARQLLL | domain Prog_receptor | process: transcription, induced | PMID 8662865
- S294 phosphorylation: APMAPGRsPLATTVM | domain Prog_receptor | function: sumoylation; protein degradation; ubiquitination; intracellular localization | process: carcinogenesis, altered; transcription, induced; cell adhesion, altered; cell growth, altered | PMID 10655479; 12554776; 17173941; 17717077; 19706513; 26577046; 27852068; 28412963
- S345 phosphorylation: AFAPPRSsPCASSTP | domain Prog_receptor | function: molecular association, regulation | process: transcription, induced | protein binding: SP1 (induced) | PMID 18202149; 8662865
- K388 sumoylation: QPPALKIkEEEEGAE | domain Prog_receptor | function: sumoylation; protein stabilization; intracellular localization; protein conformation; activity, inhibited | process: cell differentiation, inhibited; transcription, induced; transcription, inhibited; cell growth, altered | note: represses basal proliferation of breast cancer cells; SENP1 and SENP2 strongly enhanced the transcription of WT liganded PR. | PMID 12114521; 12529333; 17020914; 17053081; 17717077; 19211567; 19706513; 22439847
- K388 ubiquitylation: QPPALKIkEEEEGAE | domain Prog_receptor | function: protein degradation | process: transcription, inhibited | PMID 17347654
- S390 phosphorylation: PDSEASQsPQYSFES | domain Prog_receptor | function: protein degradation; ubiquitination | process: carcinogenesis, altered; cell growth, inhibited; apoptosis, induced | PMID 23880761
- S400 phosphorylation: GAEASARsPRSYLVA | domain Prog_receptor | function: protein degradation; intracellular localization | process: cell growth, induced; transcription, induced | PMID 15572662; 25514083
- K464 monomethylation: TLECILYkAEGAPPQ | domain Prog_receptor | function: molecular association, regulation | process: cell adhesion, induced; transcription, induced | protein binding: SMRT (induced); N-CoR1 (induced) | note: regulates ligand-sensitivity and PR activity | PMID 24415758
- K531 sumoylation: GYQAAVLkEGLPQVY | domain Prog_receptor | function: sumoylation; protein stabilization; intracellular localization; protein conformation | process: transcription, inhibited | note: induces sumoylation at other sites | PMID 17020914
- R637 methylation: AGMVLGGrKFKKFNK | function: protein degradation; receptor recycling, induced | process: cell motility, induced; cell growth, induced; transcription, induced | PMID 32563156
- S676 phosphorylation: LSQRFTFsPGQDIQL | process: transcription, induced | PMID 8662865

Protein: PGR (progesterone receptor)
Protein type: DNA-binding; Nuclear receptor; Transcription factor
UniProt: P06401
